Pathway figure: miRNA biogenesis pathways
Paper: The dynamic interplay between viruses and host non-coding RNA species. Lorraine Matandirotya, et al. FEMS Microbiol Rev. 2026;50(NA). PMC12927659, F1
Automatic matches of the figure's words to Homo sapiens gene names (unchecked): DROSHA, DGCR8, XPO5, AGO2, RAN

Caption: miRNA biogenesis pathways. miRNA biogenesis occurs via one of two pathways: canonical or non-canonical biogenesis. Both pathways begin with transcription of pri-miRNA by RNA polymerase II. In the canonical pathway, pri-miRNAs are processed to pre-miRNA by the Drosha-DGCR8 microprocessor complex. Pre-miRNAs are then exported to the cytoplasm for Dicer-mediated cleavage into two strands. The guide strand is loaded into the RISC complex to form the miRISC complex. This interacts with Ago to form a mature miRNA. The remaining strand is cleaved and degraded. In the non-canonical pathway, biogenesis occurs in a Drosha/DGCR-8- or Dicer-independent manner. Pre-miRNAs generated without Drosha/DGCR8 resemble Dicer substrates, allowing for their export to the cytoplasm for further processing. Created in BioRender. Whitehouse, A. (2026) https://BioRender.com/o3b3kx6
